phenylpropanoid biosynthesis (MetaCyc pathway; reactions matched in BKMS-react)

- coniferyl-alcohol dehydrogenase (EC 1.1.1.194); cinnamyl-alcohol dehydrogenase (EC 1.1.1.195) [Arabidopsis thaliana CAD1, CAD2, CAD3, CAD4, CAD5, CAD6, CAD7, CAD8, CAD9]; alcohol dehydrogenase (NADP+) (EC 1.1.1.2) [Homo sapiens AKR1A1, AKR7A3; Mus musculus Akr1a1; Saccharomyces cerevisiae S288C ADH6, ADH7, YPR1; Escherichia coli K-12 ahr, dkgA, dkgB, gpr, yahK, yeaE, yqhD]; aryl-alcohol dehydrogenase (EC 1.1.1.90) [Homo sapiens ADH1B, ADH1C]; aryl-alcohol dehydrogenase (NADP+) (EC 1.1.1.91): coniferyl alcohol + NADP+ = coniferyl aldehyde + NADPH + H+
   note: natural substrates
   ids: KEGG R02593; MetaCyc RXN-2602; SABIO-RK 2499; BRENDA BR36707
- caffeoyl-CoA O-methyltransferase (EC 2.1.1.104) [Arabidopsis thaliana At1g67980, At4g26220, CCOAOMT1]; tricin synthase (EC 2.1.1.175): S-adenosyl-L-methionine + caffeoyl-CoA = S-adenosyl-L-homocysteine + feruloyl-CoA
   note: natural substrates
   ids: KEGG R01942; MetaCyc CAFFEOYL-COA-O-METHYLTRANSFERASE-RXN; SABIO-RK 1995; BRENDA BR43863
- caffeate O-methyltransferase (EC 2.1.1.68) [Arabidopsis thaliana OMT1]; caffeoyl-CoA O-methyltransferase (EC 2.1.1.104) [Arabidopsis thaliana At1g67980, At4g26220, CCOAOMT1]: S-adenosyl-L-methionine + 5-hydroxyconiferaldehyde = S-adenosyl-L-homocysteine + sinapaldehyde
   note: caffeic acid O-methyltransferase; natural substrates
   ids: KEGG R06576; MetaCyc RXN-1143; SABIO-RK 6151; BRENDA BS319578
-  (EC 2.3.1); shikimate O-hydroxycinnamoyltransferase (EC 2.3.1.133) [Arabidopsis thaliana HST]; quinate O-hydroxycinnamoyltransferase (EC 2.3.1.99): caffeoyl-CoA + shikimate = CoA + 5-O-caffeoylshikimate
   note: natural substrates
   ids: KEGG R07433; MetaCyc RXN-2621; SABIO-RK 15620; BRENDA BS320440
-  (EC 2.3.1); shikimate O-hydroxycinnamoyltransferase (EC 2.3.1.133) [Arabidopsis thaliana HST]; quinate O-hydroxycinnamoyltransferase (EC 2.3.1.99): caffeoyl-CoA + quinate = CoA + 5-O-caffeoylquinate
   note: natural substrates
   ids: KEGG R01945; MetaCyc RXN-2622; SABIO-RK 1998; BRENDA BS321558
- shikimate O-hydroxycinnamoyltransferase (EC 2.3.1.133) [Arabidopsis thaliana HST]; rosmarinate synthase (EC 2.3.1.140); quinate O-hydroxycinnamoyltransferase (EC 2.3.1.99): 4-coumaroyl-CoA + shikimate = CoA + 4-coumaroylshikimate
   note: natural substrates
   ids: KEGG R02416; MetaCyc 2.3.1.133-RXN; SABIO-RK 2354; BRENDA BR43994
- 4-coumarate-CoA ligase (EC 6.2.1.12) [Arabidopsis thaliana 4CL1, 4CL2, 4CL3, 4CL4, 4CLL1, 4CLL2, 4CLL3, 4CLL6, 4CLL8]; medium-chain acyl-CoA ligase (EC 6.2.1.2) [Homo sapiens ACSM2A, ACSM2B, ACSF2, ACSL3, ACSL6, ACSM1, ACSM3, ACSM4, ACSM5, ACSM6; Mus musculus Acsf2, Acsl3, Acsl6, Acsm1, Acsm2, Acsm3, Acsm4, Acsm5; Arabidopsis thaliana AAE11, AAE7]; phenylacetate-CoA ligase (EC 6.2.1.30) [Escherichia coli K-12 paaK]: ATP + 4-coumarate + CoA = AMP + diphosphate + 4-coumaroyl-CoA
   note: natural substrates
   ids: KEGG R01616; MetaCyc 4-COUMARATE--COA-LIGASE-RXN; SABIO-RK 1761; BRENDA BR63
- cinnamoyl-CoA reductase (EC 1.2.1.44) [Arabidopsis thaliana CCR1, CCR2]: p-coumaroyl-CoA + NADPH = p-coumaric aldehyde + CoA + NADP+
   note: natural substrates
   ids: KEGG R01615; MetaCyc RXN-1101; SABIO-RK 1760; BRENDA BS189225,BS388396
- cinnamyl-alcohol dehydrogenase (EC 1.1.1.195) [Arabidopsis thaliana CAD1, CAD2, CAD3, CAD4, CAD5, CAD6, CAD7, CAD8, CAD9]: p-coumaryl alcohol + NADP+ = p-coumaraldehyde + NADPH
   note: cinnamyl alcohol dehydrogenase; Acts on |FRAME: CONIFERYL-ALCOHOL|, |FRAME: SINAPYL-ALCOHOL|, |FRAME: COUMARYL-ALCOHOL| and |FRAME: CINNAMYL-ALC| (cf. |FRAME: RXN-2602 "EC 1.1.1.194 coniferyl-alcohol dehydrogenase"|).; natural substrates
   ids: KEGG R07437; MetaCyc RXN-1102; SABIO-RK 3739; BRENDA BS230433,BS426143
- shikimate O-hydroxycinnamoyltransferase (EC 2.3.1.133) [Arabidopsis thaliana HST]; quinate O-hydroxycinnamoyltransferase (EC 2.3.1.99): 4-coumaroyl-CoA + quinate = CoA + 4-coumaroylquinate
   note: natural substrates
   ids: KEGG R07432; MetaCyc RXN-2601; SABIO-RK 15622; BRENDA BS320439
- 5-O-(4-coumaroyl)-D-quinate 3'-monooxygenase (EC 1.14.14.96): trans-5-O-(4-coumaroyl)-D-quinate + dioxygen + reduced [NADPH-hemoprotein reductase] = trans-5-O-caffeoyl-D-quinate + H2O + oxidized [NADPH-hemoprotein reductase]
   note: natural substrates, generic, protein
   ids: MetaCyc 1.14.13.36-RXN
-  (EC 1.14.14): coniferaldehyde + reduced [NADPH-hemoprotein reductase] + dioxygen = 5-hydroxy-coniferaldehyde + oxidized [NADPH-hemoprotein reductase] + H2O
   note: natural substrates, generic, protein
   ids: MetaCyc RXN-1142
- 5-O-(4-coumaroyl)-D-quinate 3'-monooxygenase (EC 1.14.14.96): trans-5-O-(4-coumaroyl)shikimate + reduced [NADPH-hemoprotein reductase] + dioxygen = 5-O-caffeoylshikimate + oxidized [NADPH-hemoprotein reductase] + H2O
   note: natural substrates, generic, protein
   ids: MetaCyc RXN-2581
- cinnamoyl-CoA reductase (EC 1.2.1.44) [Arabidopsis thaliana CCR1, CCR2]; coniferyl-aldehyde dehydrogenase (EC 1.2.1.68): feruloyl-CoA + NADPH = ferulic aldehyde + CoA + NADP+
   note: natural substrates
   ids: KEGG R02193; MetaCyc RXN-1106; SABIO-RK 2166; BRENDA BS189226
- coniferyl-alcohol dehydrogenase (EC 1.1.1.194); cinnamyl-alcohol dehydrogenase (EC 1.1.1.195) [Arabidopsis thaliana CAD1, CAD2, CAD3, CAD4, CAD5, CAD6, CAD7, CAD8, CAD9]; alcohol dehydrogenase (NADP+) (EC 1.1.1.2) [Homo sapiens AKR1A1, AKR7A3; Mus musculus Akr1a1; Saccharomyces cerevisiae S288C ADH6, ADH7, YPR1; Escherichia coli K-12 ahr, dkgA, dkgB, gpr, yahK, yeaE, yqhD]; aryl-alcohol dehydrogenase (NADP+) (EC 1.1.1.91): sinapaldehyde + NADPH + H+ = sinapyl alcohol + NADP+
   note: Acts on |FRAME: CONIFERYL-ALCOHOL|, |FRAME: SINAPYL-ALCOHOL|, |FRAME: COUMARYL-ALCOHOL| and |FRAME: CINNAMYL-ALC| (cf. |FRAME: RXN-2602 "EC 1.1.1.194 coniferyl-alcohol dehydrogenase"|).; natural substrates
   ids: KEGG R03918; MetaCyc RXN-1125; SABIO-RK 3663; BRENDA BS187664
Gene names in square brackets are Swiss-Prot proteins with that EC number.